Organism: Homo sapiens
Source: MitoCarta3.0 (Rath et al. 2021, PMID:33174596)

CIII subunits (10):
CYC1, MT-CYB, UQCR10, UQCR11, UQCRB, UQCRC1, UQCRC2, UQCRFS1, UQCRH, UQCRQ

CIII assembly factors (6):
- LYRM7 (LYR motif containing 7)
- UQCC3 (ubiquinol-cytochrome c reductase complex assembly factor 3)
- UQCC1 (ubiquinol-cytochrome c reductase complex assembly factor 1)
- UQCC2 (ubiquinol-cytochrome c reductase complex assembly factor 2)
- BCS1L (BCS1 ubiquinol-cytochrome c reductase complex chaperone)
- TTC19 (tetratricopeptide repeat domain 19)

Mitochondrial pathway: Complex III
Parent terms: is a OXPHOS
Child terms with annotated genes: CIII subunits (10); CIII assembly factors (6)
